Reaction: indolin-2-one + reduced [NADPH--hemoprotein reductase] + O2 = oxidized [NADPH--hemoprotein reductase] + 3-hydroxyindolin-2-one + H2O
Not balanced or not checked.
Compounds:
- indolin-2-one (MNXM1049; chebi:31697), C8H7NO, charge 0, SMILES O=C1CC2=C(C=CC=C2)N1
- reduced [NADPH--hemoprotein reductase] (MNXM1090405; rheaG:11964)
- O2 (MNXM735438; chebi:15379), O2, charge 0, SMILES O=O
- oxidized [NADPH--hemoprotein reductase] (MNXM1090406; rheaG:11965)
- 3-hydroxyindolin-2-one (MNXM1367396; chebi:28536), C8H7NO2, charge 0, SMILES O=C1NC2=C(C=CC=C2)C1O
- H2O (WATER; mnx:WATER), H2O, charge 0, SMILES [H]O[H]

The same reaction in each source database:
- Rhea: indolin-2-one + reduced [NADPH--hemoprotein reductase] + O2 = 3-hydroxyindolin-2-one + oxidized [NADPH--hemoprotein reductase] + H2O + H(+)

Names: indolin-2-one monooxygenase
EC numbers: 1.14.14.157 (indolin-2-one monooxygenase)
Source identifiers: Rhea 31919
MetaNetX MNXR166737
